Transcriptional and non-transcriptional activation of IRF3 by virus-activated signaling pathways lead to host antiviral response
Transcriptional and Non-Transcriptional Activation, Posttranslational Modifications, and Antiviral Functions of Interferon Regulatory Factor 3 and Viral Antagonism by the SARS-Coronavirus. Anna Glanz, et al. Viruses. 2021 Apr;13(4):575. PMC8066409, F1

The transcriptional and non-transcriptional activation of IRF3 by virus-activated signaling pathways lead to host antiviral response. The PRRs, e.g., TLR3, RIG-I, MDA-5, and cGAS, present at different cellular locations, recognize the viral nucleic acids (RNA or DNA) upon their entry into the host cell. In the transcriptional activation of IRF3, the PRR-mediated signaling pathways activate the downstream kinases, TBK1 and IKKε, and directly phosphorylate the cytosolic IRF3. The phosphorylated IRF3 translocates to the nucleus to transcribe the antiviral genes, e.g., IFNβ and ISG. In the non-transcriptional pathway, IRF3 gets activated by ubiquitination and translocates to the mitochondria to activate the intrinsic caspases, leading to apoptotic cell death. The transcriptional and non-transcriptional pathways of IRF3 contribute to the overall antiviral response of the host. A dsRNA-binding protein PKR can also trigger cellular apoptosis by activating eIF2α, which inhibits protein synthesis.

Automatic matches of the figure's words to Homo sapiens gene names (unchecked): TLR3, EIF2A, EGFR, MAVS, SRC, TRAF3, IRF3, BAX, TBK1, CGAS, CTNNB1, TRAF2
